MNXR168178: 23S rRNA pseudouridine(955/2504/2580) synthase

Reaction: uridine(955/2504/2580) in 23S rRNA (MNXM1089903) = pseudouridine(955/2504/2580) in 23S rRNA (MNXM1089904)
Not balanced or not checked.
Compounds:
- uridine(955/2504/2580) in 23S rRNA (MNXM1089903; rheaG:10099)
- pseudouridine(955/2504/2580) in 23S rRNA (MNXM1089904; rheaG:10100)
EC numbers: 5.4.99.24 (23S rRNA pseudouridine(955/2504/2580) synthase)

The same reaction in each source database:
- Rhea 42528: uridine(955/2504/2580) in 23S rRNA = pseudouridine(955/2504/2580) in 23S rRNA
